Pathway: xylan degradation
Organism: Aspergillus niger

Class: Glycan degradation

Member: Endo-1,4-beta-xylanase 4, gene XYN4, UniProt Q12550, EC 3.2.1.8
  Endohydrolysis of (1->4)-beta-D-xylosidic linkages in xylans.
  Location: Secreted
Member: Endo-1,4-beta-xylanase 5, gene XYN5, UniProt Q12549, EC 3.2.1.8
  Endohydrolysis of (1->4)-beta-D-xylosidic linkages in xylans.
  Location: Secreted
Member: Endo-1,4-beta-xylanase 6, gene XYN6, UniProt Q6QJ75, EC 3.2.1.8
  Endohydrolysis of (1->4)-beta-D-xylosidic linkages in xylans.
  Location: Secreted
Member: Endo-1,4-beta-xylanase B, gene xlnB, UniProt P55330, EC 3.2.1.8
  Endohydrolysis of (1->4)-beta-D-xylosidic linkages in xylans.
  Regulation: Metal ions, copper, iron and N-bromosuccinimide decrease enzyme activity. Manganese, calcium, L-tryptophan, beta-mercaptoethanol, L-cysteine and dithiodipyridine stimulate the enzyme activity.
  Location: Secreted
Member: Probable endo-1,4-beta-xylanase C, gene xlnC, UniProt C5J411, EC 3.2.1.8
  Endohydrolysis of (1->4)-beta-D-xylosidic linkages in xylans.
  Location: Secreted
  Function: Endo-1,4-beta-xylanase involved in the hydrolysis of xylan, a major structural heterogeneous polysaccharide found in plant biomass representing the second most abundant polysaccharide in the biosphere, after cellulose.
Member: Exo-1,4-beta-xylosidase xlnD, gene xlnD, UniProt O00089, EC 3.2.1.37
  Hydrolysis of (1->4)-beta-D-xylans, to remove successive D-xylose residues from the non-reducing termini.
  Location: Secreted
Member: Endo-1,4-beta-xylanase A, gene xynA, UniProt P55329, EC 3.2.1.8
  Endohydrolysis of (1->4)-beta-D-xylosidic linkages in xylans.
  Location: Secreted
  Function: Endo-1,4-beta-xylanase involved in the hydrolysis of xylan, a major structural heterogeneous polysaccharide found in plant biomass representing the second most abundant polysaccharide in the biosphere, after cellulose.
